PDE6D-mediated cone OS transport of RAB28_Visual perception (Human)
GO-CAM causal activity model. Organism: Homo sapiens.
Gene products: ARL3, PDE6D, RAB28

Activities:
1. G protein activity, enabled by ARL3 [sequence similarity: GO_REF:0000024]
   input: PDE6D [GO_REF:0000024]
   occurs in: photoreceptor connecting cilium (part of retinal cone cell) [PMID 12417528]
   part of: protein localization to cilium [GO_REF:0000024]
   directly positively regulates (+) step 2 (PDE6D molecular carrier activity) [sequence similarity: GO_REF:0000024]
2. molecular carrier activity, enabled by PDE6D [sequence similarity: GO_REF:0000024]
   input: RAB28 [GO_REF:0000024]
   occurs in: photoreceptor outer segment (part of retinal cone cell) [GO_REF:0000024]
   part of: protein localization to cilium [GO_REF:0000024]
   directly positively regulates (+) step 3 (RAB28 G protein activity) [sequence similarity: GO_REF:0000024]
3. G protein activity, enabled by RAB28 [direct assay: PMID 8647132]
   occurs in: ciliary basal body (part of retinal cone cell) [GO_REF:0000024]
   part of: photoreceptor cell maintenance (part of visual perception) [PMID 23746546]